HrcA regulon
Clostridium bolteae ATCC BAA-613, RegPrecise 3

Biological process: Heat shock response
Effector: Heat shock
Regulator family: HrcA
Regulator locus tag: CLOBOL_02018
Regulog: HrcA - Clostridia-3
Regulator type: Transcription factor
Regulation mode: repressor
Size: 11 genes in 6 operons
Method: comparative genomics reconstruction; positions are relative to the first gene's start codon

Regulated operons:
- hsp20. Site: TTAGCACTCACCTCTTGACAGTGCTAA at -75 (score 7.2). Genes: hsp20 (CLOBOL_03574): Heat shock protein Hsp20.
- clpB. Site: TTAGCACTCGACCCTTGACAGTGCTAA at -149 (score 7). Genes: clpB (CLOBOL_01718): ATP-dependent Clp protease ATP-binding subunit ClpB.
- hrcA-grpE-dnaK-dnaJ. Site: TTAGCACTCCCGAACGTTGAGTGCTAA at -16 (score 6.9). Genes: hrcA (CLOBOL_02018): heat-inducible transcription repressor HrcA; grpE (CLOBOL_02017): Heat shock protein GrpE; dnaK (CLOBOL_02016): Chaperone protein DnaK; dnaJ (CLOBOL_02015): Chaperone protein DnaJ.
- groES-groEL. Site: TTAGCACTCAACTCTTGACAGTGCTAA at -124 (score 7.2). Genes: groES (CLOBOL_06802): Heat shock protein 60 family co-chaperone GroES; groEL (CLOBOL_06801): Heat shock protein 60 family chaperone GroEL.
- htpG. Site: TTAGCACTCAACAAAAATGAGTGCTAA at -130 (score 7.5). Genes: htpG (CLOBOL_06029): Heat shock chaperone protein 90.
- hsp20-hsp20. Site: TTAGCACTCGACTCTTGACTTTGCTAA at -167 (score 6.1). Genes: hsp20 (CLOBOL_03752): Heat shock protein Hsp20; hsp20 (CLOBOL_03753): Heat shock protein Hsp20.
